N-methylsulfonyl-6-(2-propargyloxyphenyl)hexanamide
Rattus norvegicus, Comparative Toxicogenomics Database, MeSH C121756

Effects on cell and tissue processes:
- N-methylsulfonyl-6-(2-propargyloxyphenyl)hexanamide results in decreased epoxygenase P450 pathway, in Kidney, Blood Vessels (PMID 28899749)
- [N-methylsulfonyl-6-(2-propargyloxyphenyl)hexanamide results in decreased epoxygenase P450 pathway] which results in decreased chemical synthesis of 14,15-epoxy-5,8,11-eicosatrienoic acid, in Kidney, Blood Vessels (PMID 28899749)
- Cyclosporine promotes the reaction [N-methylsulfonyl-6-(2-propargyloxyphenyl)hexanamide inhibits the reaction [Carbachol results in increased vasodilation]], in Kidney, Blood Vessels (PMID 28899749)
- Nifedipine promotes the reaction [N-methylsulfonyl-6-(2-propargyloxyphenyl)hexanamide inhibits the reaction [Carbachol results in increased vasodilation]], in Kidney, Blood Vessels (PMID 28899749)
- N-methylsulfonyl-6-(2-propargyloxyphenyl)hexanamide inhibits the reaction [Carbachol results in increased vasodilation], in Kidney, Blood Vessels (PMID 28899749)
- Verapamil promotes the reaction [Cyclosporine promotes the reaction [N-methylsulfonyl-6-(2-propargyloxyphenyl)hexanamide inhibits the reaction [Carbachol results in increased vasodilation]]], in Kidney (PMID 28899749)
- Verapamil promotes the reaction [N-methylsulfonyl-6-(2-propargyloxyphenyl)hexanamide inhibits the reaction [Carbachol results in increased vasodilation]], in Kidney (PMID 28899749)
